Type: synthetic organic

Targets:
- MT1 receptor [MTNR1A] (agonist, full agonist; pKi 8.3; human; PMID 10737738)
- MT2 receptor [Mtnr1b] (agonist, full agonist; pKi 10.3; mouse; PMID 24106342)
- MT2 receptor [MTNR1B] (agonist, full agonist, selective; pKi 10.3; human; PMID 10737738, 10420436)

Ligand: IIK7